Reaction catalysed:
- 2,5-dioxopentanoate + NADP(+) + H2O = 2-oxoglutarate + NADPH + 2 H(+)
Rhea reactions: 2,5-dioxopentanoate + NADP(+) + H2O = 2-oxoglutarate + NADPH + 2 H(+) (RHEA:11296)
Pathways recorded on its proteins:
- Carbohydrate acid metabolism; D-glucarate degradation (2)
- Carbohydrate acid metabolism; galactarate degradation (1)
- Amino-acid degradation (1)
- Cofactor degradation; L-ascorbate degradation (1)
- Carbohydrate metabolism; D-xylose degradation (1)

Swiss-Prot proteins (9 in 7 organisms):
- Acinetobacter baylyi (strain ATCC 33305 / BD413 / ADP1): ACIAD0131 (Q6FFQ0)
- Azospirillum brasilense: araE (Q1JUP4), Q08IC0, LhpG (Q08IB7)
- Bacillus subtilis (strain 168): gucD (P42236)
- Cupriavidus necator (strain ATCC 17699 / DSM 428 / KCTC 22496 / NCIMB 10442 / H16 / Stanier 337) (Ralstonia eutropha): kgsD (Q0K4R1)
- Haloferax volcanii (strain ATCC 29605 / DSM 3757 / JCM 8879 / NBRC 14742 / NCIMB 2012 / VKM B-1768 / DS2) (Halobacterium volcanii): xacF (D4GP41)
- Pseudomonas aeruginosa (strain ATCC 15692 / DSM 22644 / CIP 104116 / JCM 14847 / LMG 12228 / 1C / PRS 101 / PAO1): PA2217 (Q9I1Q0)
- Saccharolobus solfataricus (strain ATCC 35092 / DSM 1617 / JCM 11322 / P2) (Sulfolobus solfataricus): dopDH (Q97UA1)

This is EC 1.2.1.26, 2,5-dioxovalerate dehydrogenase.
Class: Oxidoreductases (EC 1.-.-.-) > Acting on the aldehyde or oxo group of donors (EC 1.2.-.-) > With NAD(+) or NADP(+) as acceptor (EC 1.2.1.-)
